Oxidative stress and glutathione in TGF-Beta-mediated fibrogenesis
Oxidative stress and glutathione in TGF-β-mediated fibrogenesis. R-M. Liu, et al. Free Radic Biol Med. ;48(1):1. PMC2818240, F5

TGF-β decreases intracellular GSH by suppressing the expression of glutamate cysteine ligase (GCL), the rate-limiting enzyme in de novo GSH synthesis. On the other hand, GSH suppresses TGF-β-induced fibrogenic effects by reducing intracellular ROS levels and by preventing oxidative modifications/inactivation of MAPK phosphatases and thus MAPK activation. GSH may also block TGF-β-induced Smad pathway activity indirectly by inhibiting MAPK pathways.

Candidate Homo sapiens genes, from OCR of the figure and alias matching: SMAD2, SMAD3, SMAD4, SP1
